Cutaneous Melanoma
Organism: Homo sapiens
Source: DisGeNet, disease

Members (39):
AKT1, ALK, BAP1, BRAF, CCND1, CDK4, CDKN2A, CNR1, CTNNB1, CUX1, DDB2, ERBB4, ERCC2, ERCC3, ERCC4, ERCC5, GNA11, GNAQ, HRAS, KIT, MAP2K1, MAP2K2, MITF, NF1, NRAS, PAK1, PDGFRA, PIK3CA, PPP6C, PTEN, RAC1, RAF1, RET, STAG2, STK11, TP53, TRRAP, XPA, XPC